Catecholaldehyde Hypothesis for the Pathogenesis of Catecholaminergic Neurodegeneration: What We Know and What We Do Not Know
The Catecholaldehyde Hypothesis for the Pathogenesis of Catecholaminergic Neurodegeneration: What We Know and What We Do Not Know. David S. Goldstein. Int J Mol Sci. 2021 Jun;22(11):5999. PMC8199574, F2

Dopamine synthesis, storage, reuptake, and metabolism. Dopamine (DA) is produced in the neuronal cytoplasm via tyrosine hydroxylase (TH) acting on tyrosine to form 3,4-dihydroxyphenylalanine (DOPA) and then L-aromatic-amino-acid decarboxylase (LAAAD) acting on DOPA to form dopamine. Most of cytoplasmic DA is taken up into vesicles by way of the vesicular monoamine transporter (VMAT). This is balanced by passive leakage from the vesicles into the cytoplasm. Cytoplasmic DA is subject to oxidative deamination catalyzed by monoamine oxidase-A (MAO-A) in the outer mitochondrial membrane to form 3,4-dihydroxyphenylacetaldehyde (DOPAL). DOPAL is converted to 3,4-dihydroxyphenylacetic acid (DOPAC) via aldehyde dehydrogenase (ALDH). A minor pathway is via aldehyde/aldose reductase (AR) to form 3,4-dihydroxyphenylethanol (DOPET). Most of vesicular DA released by exocytosis is taken back up into the cytoplasm via the cell membrane dopamine transporter (DAT). DA can undergo spontaneous oxidation to DA quinone (DA-Q), resulting in the formation of a variety of oxidation products including 5-S-cysteinyldopamine (Cys-DA).
